Text mining of the figure suggests these Homo sapiens genes: KLHL27, LSS, SMO, LST1

Caption: Introduction and optimization of lanosterol biosynthesis pathway in E. coli.A, The full biosynthetic pathway of lanosterol consists of endogenous and heterologous modules; B, Integration of heterologous S. cerevisiae terg9 gene, M. capsulatus smo gene with M1-93 artificial promoter into genomic DNA of E. coli MG1655 at the mgsA site and pta site, respectively. The M. capsulatus lss gene fused with NusA tag was integrated into genomic DNA of E. coli MG1655 at ldhA site with artificial promoter M1-12; C, based on b, wrbA gene with M1-93 artificial promoter was integrated into genomic DNA of E. coli MG1655 at poxB site. D, based on b, the native promoter of dxs was replaced with artificial promoter M1-37. E–F, GC-MS detection of lanosterol for the three engineered strains. The LST3 strain with the heterologous module and promoter replacement of rate-limiting enzyme dxs synthesized the representative lanosterol TMS derivative while control strain and other two engineered strains not
Paper: Biosynthesis of lanosterol in Escherichia coli. Wenjie Sun, et al. Synth Syst Biotechnol. 2025 Sep;10(3). PMC12146001, F2
Pathway figure: Introduction and optimization of lanosterol biosynthesis pathway in E
